A KEGG ortholog group

Functional classification:
* KEGG Orthology (KO) > Brite Hierarchies > Protein families: signaling and cellular processes > Cytokines and neuropeptides
* Cytokines and neuropeptides > Neuropeptides > Unclassified

This ortholog is neurexophilin-1.
KEGG ortholog K16656
Symbol: NXPH1

Genes in model organisms:
* Homo sapiens (human): NXPH1
* Mus musculus (house mouse): Nxph1
* Rattus norvegicus (rat): Nxph1
* Danio rerio (zebrafish): 100148066, nxph1, 563017

References:
* Petrenko AG et al. Structure and evolution of neurexophilin. J Neurosci 16:4360-9 (1996) PMID:8699246
